Organism: Homo sapiens
Category: Drug Action

## Compounds and other labels in the diagram
Hesperidin

Pathway: Hesperidin Drug Metabolism Action Pathway (PW145568)